Abhd10 (MGI:MGI:2442422)
Organism: Mus musculus
Type: Gene Ontology causal activity model

Other statements:
- Abhd10 (located in mitochondrion) [high throughput direct assay: PMID 18614015]